Pathway figure: Cell size: a key determinant of meristematic potential in plant protoplasts
Paper: Cell size: a key determinant of meristematic potential in plant protoplasts. Ipsita Pujari, et al. aBIOTECH. 2021 Mar;2(1):96-104. PMC9590549, F1

Caption: Transmuting plant protoplasts A Selection of a plant host. B Protoplast isolation from the selected host. C Yield, viability check and diversity in protoplast-derived plant cell sub-populations. Since the protoplast pool has a heterogeneous population, it is crucial to segregate them using fluorescent activated cell sorters. D Cell culture of the protoplast sub-populations to track their doubling time and division rates. Cell sizer experiments are carried out to track the growth phases based on nutrient dependency. Cell size regulators are identified to track the transition from each phase. E The cell regulators are orchestrated to induce multiple fission in protoplast population to bring in homogeneity in cell size and cell physiology. F The regulators are modulated to induce division at the scotophase, utilising the energy trapped during the light phase. Shortlisting the best sub-population of protoplast with fastest division rate and the TOR signaling mechanisms. G Biosynthetic gene clusters of desired products are identified in the shortlisted protoplast-derived plant cell sub-populations. The significant transcription regulators, tailoring and scaffolding enzymes are identified. H Biosynthetic cascade rewiring with CRISPR/Cas9 to eliminate genes that have negating effects. I Mathematical modelling studies to validate the gene edits and protoplast sizing. J Validating the biosynthetic pathway reconstructions using functional assays to improve product yield. K The proliferation of engineered protoplast lines. L Metabolite cartography using sensitive, robust analytical workflows and cross-validating the identification of the target bioactive. M Bioreactor scale-up of recombinant bio preparations. N Development of transgenics and transplastomics from engineered plant protoplast-derived cell-lines
